MNXR173770: D-aspartate:[beta-GlcNAc-(1->4)-Mur2Ac(oyl-L-Ala-gamma-D-Glu-L-Lys-D-Ala-D-Ala)]n ligase (ADP-forming)

Reaction: D-aspartate + ATP + [beta-GlcNAc-(1->4)-Mur2Ac(oyl-L-Ala-gamma-D-Glu-L-Lys-D-Ala-D-Ala)]n = ADP + [beta-GlcNAc-(1->4)-Mur2Ac(oyl-L-Ala-gamma-D-Glu-6-N-(beta-D-Asp)-L-Lys-D-Ala-D-Ala)]n + phosphate
Not balanced or not checked.
EC numbers: 6.3.1.12 (D-aspartate ligase)

The same reaction in each source database:
- ModelSEED rxn16433 (D-aspartate:[beta-GlcNAc-(1->4)-Mur2Ac(oyl-L-Ala-gamma-D-Glu-L-Lys-D-Ala-D-Ala)]n ligase (ADP-forming); R09590): ATP + D-Aspartate + [beta-GlcNAc-(1->4)-Mur2Ac(oyl-L-Ala-gamma-D-Glu-L-Lys-D-Ala-D-Ala)]n = ADP + Phosphate + H+ + [beta-GlcNAc-(1->4)-Mur2Ac(oyl-L-Ala-gamma-D-Glu-6-N-(beta-D-Asp)-L-Lys-D-Ala-D-Ala)]n
